Levetiracetam
Mus musculus, Comparative Toxicogenomics Database, MeSH D000077287

Levetiracetam results in decreased expression of protein:
- Chrm2 (PMID 15967574)

Levetiracetam results in increased activity of protein:
- Chrm2 (PMID 15967574)

Interactions in context:
- ABCB1A protein results in increased transport of Levetiracetam (PMID 17045309)
- Levetiracetam inhibits the reaction [Pilocarpine results in increased activity of CAT protein] (PMID 17205390)
